Organism: Escherichia coli (strain SE11)

Sub-pathway: L-serine from 3-phospho-D-glycerate
Step 2 of 3: Phosphoserine aminotransferase, gene serC (ECSE_0966), UniProt B6I8X9, EC 2.6.1.52
  O-phospho-L-serine + 2-oxoglutarate = 3-phosphooxypyruvate + L-glutamate [RHEA:14329]
  4-(phosphooxy)-L-threonine + 2-oxoglutarate = (R)-3-hydroxy-2-oxo-4-phosphooxybutanoate + L-glutamate [RHEA:16573]
  Cofactors: pyridoxal 5'-phosphate
  Location: Cytoplasm
  Evidence for the pathway: by sequence model

Pathway: L-serine biosynthesis (amino-acid biosynthesis) in Escherichia coli (strain SE11).
